Dnmt3l (MGI:MGI:1859287)
GO-CAM causal activity model. Organism: Mus musculus.

Annotated activities:
- Dnmt3l has enzyme activator activity [GO_REF:0000008]
- Dnmt3l has enzyme activator activity; input Dnmt3b [PMID 16543361]
- Dnmt3l acts causally upstream of or within methylation (input SO:0000101) [PMID 25503965]
- Dnmt3l acts causally upstream of or within methylation [PMID 16920095]
- Dnmt3l acts causally upstream of or within autosome genomic imprinting (part of oocyte development) [PMID 11934864]
- Dnmt3l acts causally upstream of or within genomic imprinting [PMID 22723905]
- Dnmt3l acts causally upstream of or within epigenetic programing of female pronucleus [PMID 16920095]
- Dnmt3l acts causally upstream of or within placenta development [PMID 16920095]
- Dnmt3l acts causally upstream of or within spermatogenesis [PMID 25503965]
- Dnmt3l acts causally upstream of or within transposable element silencing by heterochromatin formation [PMID 25503965]
- Dnmt3l acts causally upstream of or within chorionic trophoblast cell differentiation [PMID 16920095]
- Dnmt3l has not DNA (cytosine-5-)-methyltransferase activity [PMID 11934864]
- Dnmt3l has protein binding; input Dnmt3b; occurs in epiblast cell [PMID 17938196]
- Dnmt3l has protein binding; input Dnmt3b [PMID 11934864]
- Dnmt3l has protein binding; input Dnmt3a; occurs in epiblast cell [PMID 17938196]
- Dnmt3l has protein binding; input Dnmt3a [PMID 11934864]
Other statements:
- Dnmt3l (located in condensed nuclear chromosome (part of epiblast cell)) [PMID 16543361]
- Dnmt3l (located in cytoplasm) [PMID 16543361]
- Dnmt3l (located in heterochromatin) [PMID 11934864]
- Dnmt3l (located in nucleus) [PMID 27856912]
- not DNA (cytosine-5-)-methyltransferase activity